chaxamycin biosynthesis (MetaCyc pathway; reactions matched in BKMS-react)

-  (EC 2.1.1): S-adenosyl-L-methionine + 3-demethylchaxamycin A = S-adenosyl-L-homocysteine + chaxamycin A + H+
   note: natural substrates
   ids: MetaCyc RXN-20283
-  (EC 2.1.1): S-adenosyl-L-methionine + 3-demethylchaxamycin B = S-adenosyl-L-homocysteine + chaxamycin B + H+
   note: natural substrates
   ids: MetaCyc RXN-20294
- no enzyme assigned: prochaxamycin + oxidized electron carrier = 3-demethylchaxamycin A + reduced two electron carrier
   note: natural substrates, generic
   ids: MetaCyc RXN-20284
- no enzyme assigned: 7-(3-amino-2,5-dihydroxyphenyl)-7-hydroxy-2,6-dimethyl-3,5-dioxoheptanoyl-[chaxamycin PKS] + oxidized electron carrier = 7-(5-amino-3,6-dioxocyclohexa-1,4-dien-1-yl)-7-hydroxy-2,6-dimethyl-3,5-dioxoheptanoyl-[chaxamycin PKS] + reduced two electron carrier
   note: natural substrates, generic
   ids: MetaCyc RXN-20288
-  (EC 2.3.1): 7-(5-amino-3,6-dioxocyclohexa-1,4-dien-1-yl)-7-hydroxy-2,6-dimethyl-3,5-dioxoheptanoyl-[chaxamycin PKS] + (S)-methylmalonyl-CoA + malonyl-CoA + NADPH + H+ = undecaketide-[chaxamycin-PKS] + coenzyme A + NADP+ + CO2 + H2O
   note: natural substrates
   ids: MetaCyc RXN-20287
-  (EC 2.3.1): 3-amino-5-hydroxybenzoyl-[chaxamycin PKS] + (S)-methylmalonyl-CoA + malonyl-CoA + NADPH + H+ = tetraketide-[chaxamycin PKS] + coenzyme A + NADP+ + CO2
   note: natural substrates
   ids: MetaCyc RXN-20290
-  (EC 1.14.13.M73): tetraketide-[chaxamycin PKS] + dioxygen + NADPH + H+ = 7-(3-amino-2,5-dihydroxyphenyl)-7-hydroxy-2,6-dimethyl-3,5-dioxoheptanoyl-[chaxamycin PKS] + H2O + NADP+
   note: natural substrates
   ids: MetaCyc RXN-20289
-  (EC 1.14.15): chaxamycin A + dioxygen + reduced ferredoxin [iron-sulfur] cluster + H+ = chaxamycin C + H2O + oxidized ferredoxin [iron-sulfur] cluster
   note: natural substrates, generic, protein
   ids: MetaCyc RXN-20292
-  (EC 1.14.15): 25-acetylchaxamycin C + dioxygen + reduced ferredoxin [iron-sulfur] cluster + H+ = chaxamycin D + CO2 + H2O + oxidized ferredoxin [iron-sulfur] cluster
   note: natural substrates, generic, protein
   ids: MetaCyc RXN-20295
- 3-amino-5-hydroxybenzoate-[acyl-carrier protein] ligase (EC 6.2.1.74): 3-amino-5-hydroxybenzoate + ATP + holo acp domain within a [polyketide synthase] = 3-amino-5-hydroxybenzoyl-[chaxamycin PKS] + AMP + diphosphate
   note: natural substrates, generic, polymer, protein
   ids: MetaCyc RXN-20291
-  (EC 2.3.1): acetyl-CoA + chaxamycin C = 25-acetylchaxamycin C + coenzyme A
   note: natural substrates
   ids: MetaCyc RXN-20296
-  (EC 2.3.1.M74): undecaketide-[chaxamycin-PKS] = prochaxamycin + holo acp domain within a [polyketide synthase]
   note: natural substrates, generic, polymer, protein
   ids: MetaCyc RXN-20286
- no enzyme assigned: prochaxamycin = 3-demethylchaxamycin B + H2O
   note: natural substrates
   ids: MetaCyc RXN-20293
Gene names in square brackets are Swiss-Prot proteins with that EC number.